Carbon Tetrachloride (part 14 of 15)
Mus musculus, Comparative Toxicogenomics Database, MeSH D002251

- Carbon Tetrachloride results in increased L-alanine catabolic process, by transamination, in Serum (PMID 23279844)
- Flavonoids inhibits the reaction [Carbon Tetrachloride results in increased L-alanine catabolic process, by transamination], in Serum (PMID 23279844)
- Plant Extracts inhibits the reaction [Carbon Tetrachloride results in increased L-alanine catabolic process, by transamination], in Serum (PMID 23279844)
- ATG5 protein inhibits the reaction [curcumol inhibits the reaction [Carbon Tetrachloride results in increased L-aspartate:2-oxoglutarate aminotransferase activity]], in Serum (PMID 33549628)
- ATG5 protein promotes the reaction [Carbon Tetrachloride results in increased L-aspartate:2-oxoglutarate aminotransferase activity], in Serum (PMID 33549628)
- Carbidopa inhibits the reaction [Carbon Tetrachloride results in increased L-aspartate:2-oxoglutarate aminotransferase activity], in Serum (PMID 35202708)
- Carbidopa promotes the reaction [sarpogrelate inhibits the reaction [Carbon Tetrachloride results in increased L-aspartate:2-oxoglutarate aminotransferase activity]], in Serum (PMID 35202708)
- [Carbon Tetrachloride co-treated with Cadmium] results in increased L-aspartate:2-oxoglutarate aminotransferase activity, in Serum (PMID 33866181)
- Carbon Tetrachloride results in increased L-aspartate:2-oxoglutarate aminotransferase activity, in Liver (PMID 37003405)
- Carbon Tetrachloride results in increased L-aspartate:2-oxoglutarate aminotransferase activity, in Serum (PMID 28286204, 31830547, 32956689)
- Carbon Tetrachloride results in increased L-aspartate:2-oxoglutarate aminotransferase activity, in Plasma (PMID 36555680)
- Colchicine inhibits the reaction [Carbon Tetrachloride results in increased L-aspartate:2-oxoglutarate aminotransferase activity], in Serum (PMID 38348705)
- curcumol inhibits the reaction [Carbon Tetrachloride results in increased L-aspartate:2-oxoglutarate aminotransferase activity], in Serum (PMID 33549628)
- fuzheng huayu inhibits the reaction [Carbon Tetrachloride results in increased L-aspartate:2-oxoglutarate aminotransferase activity], in Liver (PMID 37003405)
- [GJB1 protein affects the susceptibility to Carbon Tetrachloride] which affects L-aspartate:2-oxoglutarate aminotransferase activity, in Serum (PMID 27268753)
- hemistepsin inhibits the reaction [Carbon Tetrachloride results in increased L-aspartate:2-oxoglutarate aminotransferase activity], in Serum (PMID 31830547)
- Ivermectin inhibits the reaction [Carbon Tetrachloride results in increased L-aspartate:2-oxoglutarate aminotransferase activity], in Plasma (PMID 36555680)
- KLF5 protein inhibits the reaction [curcumol inhibits the reaction [Carbon Tetrachloride results in increased L-aspartate:2-oxoglutarate aminotransferase activity]], in Serum (PMID 33549628)
- KLF5 protein promotes the reaction [Carbon Tetrachloride results in increased L-aspartate:2-oxoglutarate aminotransferase activity], in Serum (PMID 33549628)
- sarpogrelate inhibits the reaction [Carbon Tetrachloride results in increased L-aspartate:2-oxoglutarate aminotransferase activity], in Serum (PMID 35202708)
- sarpogrelate promotes the reaction [Carbidopa inhibits the reaction [Carbon Tetrachloride results in increased L-aspartate:2-oxoglutarate aminotransferase activity]], in Serum (PMID 35202708)
- Silymarin inhibits the reaction [Carbon Tetrachloride results in increased L-aspartate:2-oxoglutarate aminotransferase activity], in Serum (PMID 32956689)
- tanshinone inhibits the reaction [Carbon Tetrachloride results in increased L-aspartate:2-oxoglutarate aminotransferase activity], in Serum (PMID 38348705)
- Taurine inhibits the reaction [Carbon Tetrachloride results in increased L-aspartate:2-oxoglutarate aminotransferase activity], in Serum (PMID 36310519)
- Vildagliptin inhibits the reaction [Carbon Tetrachloride results in increased L-aspartate:2-oxoglutarate aminotransferase activity], in Serum (PMID 32956689)
- Carbon Tetrachloride results in increased leukocyte chemotaxis involved in inflammatory response, in Liver (PMID 27477297)
- NFE2L2 protein promotes the reaction [tetramethylpyrazine inhibits the reaction [Carbon Tetrachloride results in increased leukocyte chemotaxis involved in inflammatory response]], in Liver (PMID 27477297)
- tetramethylpyrazine inhibits the reaction [Carbon Tetrachloride results in increased leukocyte chemotaxis involved in inflammatory response], in Liver (PMID 27477297)
- Carbon Tetrachloride results in increased leukocyte migration involved in inflammatory response, in Liver (PMID 36310519)
- [Tamoxifen co-treated with Carbon Tetrachloride] results in increased leukocyte migration involved in inflammatory response, in Liver (PMID 29974145)
- 3-methylquercetin inhibits the reaction [Carbon Tetrachloride results in increased lipid catabolic process], in Liver (PMID 27151496)
- bifendate inhibits the reaction [Carbon Tetrachloride results in increased lipid catabolic process], in Liver (PMID 24975834)
- bifendate inhibits the reaction [Carbon Tetrachloride results in increased lipid catabolic process], in Serum (PMID 24975834)
- Carbon Tetrachloride affects lipid catabolic process, in Liver (PMID 32956689, 35411647)
- Carbon Tetrachloride affects lipid catabolic process, in Kidney (PMID 34029542)
- [Carbon Tetrachloride affects lipid catabolic process] which results in increased abundance of Malondialdehyde, in Liver (PMID 32956689, 35411647)
- [Carbon Tetrachloride affects lipid catabolic process] which results in increased abundance of Malondialdehyde, in Kidney (PMID 34029542)
- Carbon Tetrachloride results in increased lipid catabolic process, in Liver (PMID 24975834, 25656916, 25871905)
- Carbon Tetrachloride results in increased lipid catabolic process, in Serum (PMID 24975834)
- Carbon Tetrachloride results in increased lipid catabolic process, in Kidney (PMID 29522708)
- ganoderic acid A inhibits the reaction [[Carbon Tetrachloride affects lipid catabolic process] which results in increased abundance of Malondialdehyde], in Kidney (PMID 34029542)
- ginsenoside Rg1 inhibits the reaction [Carbon Tetrachloride results in increased lipid catabolic process], in Liver (PMID 29964319)
- [GJB1 protein affects the susceptibility to Carbon Tetrachloride] which affects lipid catabolic process, in Liver (PMID 27268753)
- myricitrin inhibits the reaction [Carbon Tetrachloride results in increased lipid catabolic process], in Liver (PMID 25656916)
- Nicotine inhibits the reaction [[Carbon Tetrachloride affects lipid catabolic process] which results in increased abundance of Malondialdehyde], in Liver (PMID 35411647)
- Plant Extracts inhibits the reaction [Carbon Tetrachloride results in increased lipid catabolic process], in Liver (PMID 25871905)
- Quercetin inhibits the reaction [Carbon Tetrachloride results in increased lipid catabolic process], in Liver (PMID 26218279)
- Rutin inhibits the reaction [Carbon Tetrachloride results in increased lipid catabolic process], in Kidney (PMID 29522708)
- Silymarin inhibits the reaction [[Carbon Tetrachloride affects lipid catabolic process] which results in increased abundance of Malondialdehyde], in Liver (PMID 32956689)
- Silymarin inhibits the reaction [Carbon Tetrachloride results in increased lipid catabolic process], in Liver (PMID 25871905)
- SIRT3 protein affects the reaction [Carbon Tetrachloride results in increased lipid catabolic process], in Liver (PMID 30368983)
- sulforaphane inhibits the reaction [Carbon Tetrachloride results in increased lipid catabolic process], in Liver (PMID 29964319)
- [Carbon Tetrachloride co-treated with Cadmium] results in increased lipid droplet formation, in Liver (PMID 33866181)
- AADAC protein affects the reaction [[Carbon Tetrachloride results in increased lipid oxidation] which results in increased abundance of Malondialdehyde], in Liver (PMID 39367970)
- Anthocyanins inhibits the reaction [Carbon Tetrachloride results in increased lipid oxidation], in Liver (PMID 30056145)
- Anthocyanins inhibits the reaction [[Carbon Tetrachloride results in increased lipid oxidation] which results in increased abundance of Malondialdehyde], in Liver (PMID 30056145)
- Carbon Tetrachloride results in increased lipid oxidation, in Liver (PMID 21725986, 25445725, 25471833)
- Carbon Tetrachloride results in increased lipid oxidation, in Serum (PMID 20589743)
- [Carbon Tetrachloride results in increased lipid oxidation] which results in increased abundance of 4-hydroxy-2-nonenal, in Liver (PMID 25471833, 26102008, 27318789)
- [Carbon Tetrachloride results in increased lipid oxidation] which results in increased abundance of Malondialdehyde, in Liver (PMID 21725986, 25445725, 25471833)
- [Carbon Tetrachloride results in increased lipid oxidation] which results in increased abundance of Thiobarbituric Acid Reactive Substances, in Serum (PMID 20589743)
- cucurbitacin B inhibits the reaction [Carbon Tetrachloride results in increased lipid oxidation], in Liver (PMID 29250925)
- cucurbitacin B inhibits the reaction [[Carbon Tetrachloride results in increased lipid oxidation] which results in increased abundance of Malondialdehyde], in Liver (PMID 29250925)
- Deferoxamine affects the reaction [AADAC protein affects the reaction [[Carbon Tetrachloride results in increased lipid oxidation] which results in increased abundance of Malondialdehyde]], in Liver (PMID 39367970)
- Deferoxamine inhibits the reaction [[Carbon Tetrachloride results in increased lipid oxidation] which results in increased abundance of Malondialdehyde], in Liver (PMID 39367970)
- [Diethylnitrosamine co-treated with Carbon Tetrachloride] results in increased lipid oxidation, in Liver (PMID 38798245)
- [[Diethylnitrosamine co-treated with Carbon Tetrachloride] results in increased lipid oxidation] which results in increased abundance of Malondialdehyde, in Liver (PMID 38798245)
- [Gemcitabine co-treated with olsalazine] inhibits the reaction [[[Diethylnitrosamine co-treated with Carbon Tetrachloride] results in increased lipid oxidation] which results in increased abundance of Malondialdehyde], in Liver (PMID 38798245)
- Gemcitabine inhibits the reaction [[[Diethylnitrosamine co-treated with Carbon Tetrachloride] results in increased lipid oxidation] which results in increased abundance of Malondialdehyde], in Liver (PMID 38798245)
- Lipids inhibits the reaction [Carbon Tetrachloride results in increased lipid oxidation], in Liver (PMID 25445725)
- Lipids inhibits the reaction [[Carbon Tetrachloride results in increased lipid oxidation] which results in increased abundance of Malondialdehyde], in Liver (PMID 25445725)
- Methoxsalen inhibits the reaction [Carbon Tetrachloride results in increased lipid oxidation], in Liver (PMID 3105541)
- N-(oxo-5,6-dihydrophenanthridin-2-yl)-N,N-dimethylacetamide hydrochloride inhibits the reaction [Carbon Tetrachloride results in increased lipid oxidation], in Liver (PMID 27318789)
- N-(oxo-5,6-dihydrophenanthridin-2-yl)-N,N-dimethylacetamide hydrochloride inhibits the reaction [[Carbon Tetrachloride results in increased lipid oxidation] which results in increased abundance of 4-hydroxy-2-nonenal], in Liver (PMID 27318789)
- Plant Extracts inhibits the reaction [Carbon Tetrachloride results in increased lipid oxidation], in Serum (PMID 20589743)
- Plant Extracts inhibits the reaction [[Carbon Tetrachloride results in increased lipid oxidation] which results in increased abundance of Thiobarbituric Acid Reactive Substances], in Serum (PMID 20589743)
- puag-haad inhibits the reaction [Carbon Tetrachloride results in increased lipid oxidation], in Liver (PMID 26102008)
- puag-haad inhibits the reaction [[Carbon Tetrachloride results in increased lipid oxidation] which results in increased abundance of 4-hydroxy-2-nonenal], in Liver (PMID 26102008)
- puerarin inhibits the reaction [Carbon Tetrachloride results in increased lipid oxidation], in Liver (PMID 27318789)
- puerarin inhibits the reaction [[Carbon Tetrachloride results in increased lipid oxidation] which results in increased abundance of 4-hydroxy-2-nonenal], in Liver (PMID 27318789)
- Quercetin inhibits the reaction [Carbon Tetrachloride results in increased lipid oxidation], in Liver (PMID 25471833)
- Quercetin inhibits the reaction [[Carbon Tetrachloride results in increased lipid oxidation] which results in increased abundance of 4-hydroxy-2-nonenal], in Liver (PMID 25471833)
- Quercetin inhibits the reaction [[Carbon Tetrachloride results in increased lipid oxidation] which results in increased abundance of Malondialdehyde], in Liver (PMID 25471833)
- Reserpine inhibits the reaction [Carbon Tetrachloride results in increased lipid oxidation], in Liver (PMID 39800144)
- salecan inhibits the reaction [Carbon Tetrachloride results in increased lipid oxidation], in Liver (PMID 21725986)
- salecan inhibits the reaction [[Carbon Tetrachloride results in increased lipid oxidation] which results in increased abundance of Malondialdehyde], in Liver (PMID 21725986)
- Silymarin inhibits the reaction [Carbon Tetrachloride results in increased lipid oxidation], in Liver (PMID 29250925, 39800144)
- Silymarin inhibits the reaction [[Carbon Tetrachloride results in increased lipid oxidation] which results in increased abundance of Malondialdehyde], in Liver (PMID 29250925)
- Carbon Tetrachloride results in increased L-phenylalanine biosynthetic process, in Portal Vein, Plasma (PMID 26639393)
- Carbon Tetrachloride results in increased L-phenylalanine biosynthetic process, in Hepatic Veins, Plasma (PMID 26639393)
- Carbon Tetrachloride results in increased L-phenylalanine biosynthetic process, in Heart, Blood (PMID 26639393)
- Carbon Tetrachloride results in increased L-serine biosynthetic process, in Portal Vein, Plasma (PMID 26639393)
- Carbon Tetrachloride results in increased L-serine biosynthetic process, in Heart, Blood (PMID 26639393)
- Carbon Tetrachloride results in increased macrophage activation, in Liver, Hepatic Stellate Cells (PMID 24639359)
- Carbon Tetrachloride results in increased macrophage activation, in Liver (PMID 29033935)
- HIF1A protein affects the reaction [Carbon Tetrachloride results in increased macrophage activation], in Liver, Hepatic Stellate Cells (PMID 24639359)
- Carbon Tetrachloride affects macrophage homeostasis, in Liver (PMID 30301768)
- MGLL protein affects the reaction [Carbon Tetrachloride affects macrophage homeostasis], in Liver (PMID 30301768)
- [Carbon Tetrachloride co-treated with Cadmium] results in increased macrophage migration, in Liver (PMID 33866181)
- [[Carbon Tetrachloride co-treated with Cadmium] results in increased macrophage migration] which results in increased expression of ADGRE1 protein, in Liver (PMID 33866181)
- AK-1 compound inhibits the reaction [Carbon Tetrachloride results in increased membrane lipid catabolic process], in Liver (PMID 32063085)
- AK-1 compound inhibits the reaction [Carbon Tetrachloride results in increased membrane lipid catabolic process], in Liver, Hepatocytes (PMID 32063085)
- ATM protein inhibits the reaction [Carbon Tetrachloride results in increased membrane lipid catabolic process], in Liver (PMID 36526012)
- Carbon Tetrachloride results in increased membrane lipid catabolic process, in Liver (PMID 32063085, 36526012)
- Carbon Tetrachloride results in increased membrane lipid catabolic process, in Liver, Hepatocytes (PMID 32063085)
- [Carbon Tetrachloride co-treated with Tamoxifen] affects methionine biosynthetic process, in Liver (PMID 29974145)
- Carbon Tetrachloride results in increased mitochondrial DNA catabolic process, in Mitochondria, Liver (PMID 27318789)
- N-(oxo-5,6-dihydrophenanthridin-2-yl)-N,N-dimethylacetamide hydrochloride inhibits the reaction [Carbon Tetrachloride results in increased mitochondrial DNA catabolic process], in Mitochondria, Liver (PMID 27318789)
- puerarin inhibits the reaction [Carbon Tetrachloride results in increased mitochondrial DNA catabolic process], in Mitochondria, Liver (PMID 27318789)
- Carbon Tetrachloride results in increased mitochondrial DNA replication, in Liver, Mitochondria (PMID 35405287)
- Sirolimus inhibits the reaction [Carbon Tetrachloride results in increased mitochondrial DNA replication], in Liver, Mitochondria (PMID 35405287)
- Anthocyanins inhibits the reaction [Carbon Tetrachloride results in decreased mitochondrial electron transport, succinate to ubiquinone], in Liver (PMID 30056145)
- Carbon Tetrachloride results in decreased mitochondrial electron transport, succinate to ubiquinone, in Liver (PMID 30056145)
- Carbon Tetrachloride results in decreased mitochondrial electron transport, succinate to ubiquinone, in Mitochondria, Liver (PMID 27318789)
- N-(oxo-5,6-dihydrophenanthridin-2-yl)-N,N-dimethylacetamide hydrochloride inhibits the reaction [Carbon Tetrachloride results in decreased mitochondrial electron transport, succinate to ubiquinone], in Mitochondria, Liver (PMID 27318789)
- puerarin inhibits the reaction [Carbon Tetrachloride results in decreased mitochondrial electron transport, succinate to ubiquinone], in Mitochondria, Liver (PMID 27318789)
- Carbon Tetrachloride results in decreased mitochondrion organization, in Liver, Mitochondria (PMID 35405287)
- [Carbon Tetrachloride results in decreased mitochondrion organization] which affects the localization of TARDBP protein, in Liver, Mitochondria (PMID 35405287)
- Carbon Tetrachloride affects mitotic cell cycle process, in Liver (PMID 31816328)
- GANT 61 inhibits the reaction [Carbon Tetrachloride affects mitotic cell cycle process], in Liver (PMID 31816328)
- delta(9)-tetrahydrocannabinolic acid inhibits the reaction [Carbon Tetrachloride results in increased monocyte extravasation], in Liver, Macrophages (PMID 33341026)
- Carbon Tetrachloride affects mucopolysaccharide metabolic process, in Serum (PMID 32344006)
- [Carbon Tetrachloride affects mucopolysaccharide metabolic process] which results in increased abundance of Hyaluronic Acid, in Serum (PMID 32344006)
- curcumol inhibits the reaction [[Carbon Tetrachloride affects mucopolysaccharide metabolic process] which results in increased abundance of Hyaluronic Acid], in Serum (PMID 32344006)
- Carbon Tetrachloride affects NAD metabolic process, in Liver (PMID 34752167)
- [Carbon Tetrachloride affects NAD metabolic process] which results in decreased abundance of NAD, in Liver (PMID 34752167)
- NAMPT protein inhibits the reaction [[Carbon Tetrachloride affects NAD metabolic process] which results in decreased abundance of NAD], in Liver (PMID 34752167)
- Nicotinamide Mononucleotide inhibits the reaction [[Carbon Tetrachloride affects NAD metabolic process] which results in decreased abundance of NAD], in Liver (PMID 34752167)
- Carbon Tetrachloride results in increased necrotic cell death, in Liver (PMID 23994094, 27042213, 29777724)
- Carbon Tetrachloride results in increased necrotic cell death, in Liver, Hepatocytes (PMID 28428136)
- Carbon Tetrachloride results in increased necrotic cell death, in Hepatocytes (PMID 32996673, 38925513)
- Carbon Tetrachloride results in increased necrotic cell death, in Kidney (PMID 34029542)
- [Ethanol co-treated with Carbon Tetrachloride co-treated with 4-O-methylhonokiol] results in increased necrotic cell death, in Liver (PMID 28689299)
- ganoderic acid A inhibits the reaction [Carbon Tetrachloride results in increased necrotic cell death], in Kidney (PMID 34029542)
- HAS3 protein affects the reaction [Carbon Tetrachloride results in increased necrotic cell death], in Liver (PMID 27042213)
- hesperetin analog inhibits the reaction [Carbon Tetrachloride results in increased necrotic cell death], in Liver, Hepatocytes (PMID 28428136)
- lycorine inhibits the reaction [Carbon Tetrachloride results in increased necrotic cell death], in Hepatocytes (PMID 38925513)
- Plant Extracts inhibits the reaction [Carbon Tetrachloride results in increased necrotic cell death], in Liver (PMID 23994094)
- PPIC protein affects the reaction [Carbon Tetrachloride results in increased necrotic cell death], in Liver (PMID 34224798)
- Saponins inhibits the reaction [Carbon Tetrachloride results in increased necrotic cell death], in Liver (PMID 23994094)
- Silymarin inhibits the reaction [Carbon Tetrachloride results in increased necrotic cell death], in Liver, Hepatocytes (PMID 28428136)
- Tamoxifen inhibits the reaction [Carbon Tetrachloride results in increased necrotic cell death], in Liver (PMID 29974145)
- Carbon Tetrachloride affects negative regulation of catalase activity, in Liver (PMID 23279844)
- Flavonoids inhibits the reaction [Carbon Tetrachloride affects negative regulation of catalase activity], in Liver (PMID 23279844)
- Plant Extracts inhibits the reaction [Carbon Tetrachloride affects negative regulation of catalase activity], in Liver (PMID 23279844)
- Carbon Tetrachloride results in decreased negative regulation of circulating fibrinogen levels, in Plasma (PMID 26921287)
- Anthocyanins inhibits the reaction [Carbon Tetrachloride results in increased negative regulation of mitochondrial electron transport, NADH to ubiquinone], in Liver (PMID 30056145)
- Carbon Tetrachloride results in increased negative regulation of mitochondrial electron transport, NADH to ubiquinone, in Liver (PMID 30056145)
- Carbon Tetrachloride results in increased negative regulation of mitochondrial electron transport, NADH to ubiquinone, in Mitochondria, Liver (PMID 27318789)
- N-(oxo-5,6-dihydrophenanthridin-2-yl)-N,N-dimethylacetamide hydrochloride inhibits the reaction [Carbon Tetrachloride results in increased negative regulation of mitochondrial electron transport, NADH to ubiquinone], in Mitochondria, Liver (PMID 27318789)
- puerarin inhibits the reaction [Carbon Tetrachloride results in increased negative regulation of mitochondrial electron transport, NADH to ubiquinone], in Mitochondria, Liver (PMID 27318789)
- Carbon Tetrachloride affects negative regulation of superoxide dismutase activity, in Liver (PMID 23279844)
- Carbon Tetrachloride results in increased negative regulation of superoxide dismutase activity, in Liver (PMID 32659284)
- Flavonoids inhibits the reaction [Carbon Tetrachloride affects negative regulation of superoxide dismutase activity], in Liver (PMID 23279844)
- MICAL2 mRNA promotes the reaction [Carbon Tetrachloride results in increased negative regulation of superoxide dismutase activity], in Liver (PMID 32659284)
- MIR203 mRNA inhibits the reaction [Carbon Tetrachloride results in increased negative regulation of superoxide dismutase activity], in Liver (PMID 32659284)
- Plant Extracts inhibits the reaction [Carbon Tetrachloride affects negative regulation of superoxide dismutase activity], in Liver (PMID 23279844)
- SHC1 protein promotes the reaction [Carbon Tetrachloride results in increased negative regulation of superoxide dismutase activity], in Liver (PMID 32659284)
- AM 281 inhibits the reaction [Carbon Tetrachloride results in increased neutrophil activation], in Liver (PMID 32033504)
- Carbon Tetrachloride results in increased neutrophil activation, in Liver (PMID 32033504)
- bifendate inhibits the reaction [Carbon Tetrachloride results in increased nitric oxide biosynthetic process], in Liver (PMID 24975834)
- bifendate inhibits the reaction [Carbon Tetrachloride results in increased nitric oxide biosynthetic process], in Serum (PMID 24975834)
- Carbon Tetrachloride results in increased nitric oxide biosynthetic process, in Liver (PMID 24973641, 24975834, 25871905)
- Carbon Tetrachloride results in increased nitric oxide biosynthetic process, in Serum (PMID 24975834)
- Plant Extracts inhibits the reaction [Carbon Tetrachloride results in increased nitric oxide biosynthetic process], in Liver (PMID 25871905)
- Quercetin inhibits the reaction [Carbon Tetrachloride results in decreased nitric oxide biosynthetic process], in Liver (PMID 26218279)
- ruxolitinib inhibits the reaction [Carbon Tetrachloride results in increased nitric oxide biosynthetic process], in Liver (PMID 24973641)
- Silymarin inhibits the reaction [Carbon Tetrachloride results in increased nitric oxide biosynthetic process], in Liver (PMID 25871905)
- Carbon Tetrachloride results in increased nitric-oxide synthase biosynthetic process, in Liver (PMID 23994094)
- Plant Extracts inhibits the reaction [Carbon Tetrachloride results in increased nitric-oxide synthase biosynthetic process], in Liver (PMID 23994094)
- Saponins inhibits the reaction [Carbon Tetrachloride results in increased nitric-oxide synthase biosynthetic process], in Liver (PMID 23994094)
- Carbon Tetrachloride affects nucleus organization, in Liver (PMID 23994094)
- Plant Extracts inhibits the reaction [Carbon Tetrachloride affects nucleus organization], in Liver (PMID 23994094)
- Saponins inhibits the reaction [Carbon Tetrachloride affects nucleus organization], in Liver (PMID 23994094)
- Carbon Tetrachloride results in increased ornithine biosynthetic process, in Portal Vein, Plasma (PMID 26639393)
- Carbon Tetrachloride results in increased ornithine biosynthetic process, in Hepatic Veins, Plasma (PMID 26639393)
- Carbon Tetrachloride results in increased ornithine biosynthetic process, in Heart, Blood (PMID 26639393)
- Carbon Tetrachloride results in increased peptidyl-proline hydroxylation, in Liver (PMID 36555680)
- [Carbon Tetrachloride results in increased peptidyl-proline hydroxylation] which results in increased hydroxylation of Proline, in Liver (PMID 36555680)
- Ivermectin inhibits the reaction [[Carbon Tetrachloride results in increased peptidyl-proline hydroxylation] which results in increased hydroxylation of Proline], in Liver (PMID 36555680)
- Carbon Tetrachloride results in increased peptidyl-tyrosine modification, in Liver (PMID 30538632)
- STF 083010 inhibits the reaction [Carbon Tetrachloride results in increased peptidyl-tyrosine modification], in Liver (PMID 30538632)
- Carbon Tetrachloride results in increased positive regulation of acute inflammatory response, in Liver (PMID 25432964)
- PTGS1 gene mutant form promotes the reaction [Carbon Tetrachloride results in increased positive regulation of acute inflammatory response], in Liver (PMID 25432964)
- alisol B 23-acetate inhibits the reaction [Carbon Tetrachloride results in increased positive regulation of apoptotic process], in Liver (PMID 25747392)
- ATM protein inhibits the reaction [Carbon Tetrachloride results in increased positive regulation of apoptotic process], in Liver (PMID 36526012)
- Carbon Tetrachloride results in increased positive regulation of apoptotic process, in Liver (PMID 25432964, 25445725, 25566828)
- Chenodeoxycholic Acid inhibits the reaction [Carbon Tetrachloride results in increased positive regulation of apoptotic process], in Liver (PMID 25747392)
- Dinoprostone inhibits the reaction [PTGS1 gene mutant form promotes the reaction [Carbon Tetrachloride results in increased positive regulation of apoptotic process]], in Liver (PMID 25432964)
- HTS 466284 inhibits the reaction [Carbon Tetrachloride results in increased positive regulation of apoptotic process], in Liver (PMID 25566828)
- Lipids inhibits the reaction [Carbon Tetrachloride results in increased positive regulation of apoptotic process], in Liver (PMID 25445725)
- PTGS1 gene mutant form promotes the reaction [Carbon Tetrachloride results in increased positive regulation of apoptotic process], in Liver (PMID 25432964)
- RDH13 protein promotes the reaction [Carbon Tetrachloride results in increased positive regulation of apoptotic process], in Liver (PMID 27865848)
- SC 560 promotes the reaction [Carbon Tetrachloride results in increased positive regulation of apoptotic process], in Liver (PMID 25432964)
- alisol B 23-acetate inhibits the reaction [[Carbon Tetrachloride results in increased positive regulation of bile acid secretion] which results in increased abundance of Bile Acids and Salts], in Liver, Serum (PMID 25747392)
- [Carbon Tetrachloride results in increased positive regulation of bile acid secretion] which results in increased abundance of Bile Acids and Salts, in Liver, Serum (PMID 25747392)
